RHEA:67124: a hydroperoxide + L-cysteinyl-[protein] = S-hydroxy-L-cysteinyl-[protein] + an alcohol

Participants:
- a hydroperoxide [peroxol]: CHEBI:35924; formula HO2R, charge 0; SMILES *OO
- L-cysteinyl-[protein]: GENERIC:10131; reactive part L-cysteine residue (CHEBI:29950)
- S-hydroxy-L-cysteinyl-[protein]: GENERIC:17193; reactive part S-hydroxy-L-cysteine residue (CHEBI:61973)
- an alcohol [alcohol]: CHEBI:30879; formula HOR, charge 0; SMILES *O
Reaction SMILES (left to right): *OO.*N[C@@H](CS)C(*)=O>>*N[C@@H](CSO)C(*)=O.*O
Status: approved, chemically balanced.

Enzymes curated in Swiss-Prot (10 proteins, 6 organisms):
- Homo sapiens (Human): SESN2, Sestrin-2 (P58004; physiological direction left-to-right; experimental; PMID:26612684); SESN3, Sestrin-3 (P58005; physiological direction left-to-right; by similarity); SESN1, Sestrin-1 (Q9Y6P5; physiological direction left-to-right; by similarity)
- Bos taurus (Bovine): SESN2, Sestrin-2 (Q58CN8; physiological direction left-to-right; by similarity)
- Macaca fascicularis (Crab-eating macaque) (Cynomolgus monkey): SESN1, Sestrin-1 (Q4R6P7; physiological direction left-to-right; by similarity)
- Mus musculus (Mouse): Sesn1, Sestrin-1 (P58006; physiological direction left-to-right; by similarity); Sesn2, Sestrin-2 (P58043; physiological direction left-to-right; by similarity); Sesn3, Sestrin-3 (Q9CYP7; physiological direction left-to-right; by similarity)
- Pongo abelii (Sumatran orangutan) (Pongo pygmaeus abelii): SESN2, Sestrin-2 (Q5RCB4; physiological direction left-to-right; by similarity)
- Xenopus laevis (African clawed frog): sesn1, Sestrin-1 (P58003; physiological direction left-to-right; by similarity)

Literature: PMID:26612684
